Organism: Bacillus subtilis 168
Source: DBTBS 4.1

Genes
Genes Synonyms Direction Genome position Function COG ID
blt bmt + 2716973..2718175 COG2814G
bltD bmtD + 2718344..2718802 COG1670J

Operon evidence: Northern blotting (2.0 kb transcript)
Reference: Ahmed M, et al. (1995)

Promoters

Binding factor Regulation Location Absolute position Binding seq.(cis-element) Experimental evidence
BltR Positive -37:-7 2716867..2716897 TTGACTATACGGTAACCATATACCTTATGAT Ahmed M, et al. (1995): DB GS
Mta Positive -35:-14 2716869..2716890 GACTATACGGTAACCATATACC Baranova NN, et al. (1999): NB FT
SigA Promoter -41:+4 2716863..2716907 CTCCTTGACTATACGGTAACCATATACCTTATGATTTGATTGTAC Baranova NN, et al. (1999): RO

Terminator

No Data

Regulated operon: blt-bltD
